Type: complex
Organism: Homo sapiens

Curated causal relations that act on it:
- MTA1 (Metastasis-associated protein MTA1) is a component of [this complex].
  Evidence (PMID 21368136; Homo sapiens; 1): We found that the [this complex] is required for optimum stimulation of the TH expression by paired like homeodomain transcription factor (Pitx3) homeodomain transcription factor and that the [this complex] is recruited to the TH gene chromatin via the direct interaction of MTA1 with Pitx3.
- PARK7 (Parkinson disease protein 7) is a component of [this complex].
  Evidence (PMID 21368136; Homo sapiens, HeLa cell; 1): we found that the [this complex] is required for optimum stimulation of the TH expression by paired like homeodomain transcription factor (Pitx3) homeodomain transcription factor and that the [this complex] is recruited to the TH gene chromatin via the direct interaction of MTA1 with Pitx3.

Regulated entity: MTA1/DJ1 complex
Identifier: SIGNOR-C123
Members: MTA1, PARK7